Pathway: malonyl-CoA biosynthesis
Organism: Histophilus somni (strain 2336) (Haemophilus somnus)

Class: Lipid metabolism

Sub-pathway: malonyl-CoA from acetyl-CoA
Step 1 of 1: Acetyl-coenzyme A carboxylase carboxyl transferase subunit alpha, gene accA (HSM_1410), UniProt B0UUD1, EC 2.1.3.15
  N(6)-carboxybiotinyl-L-lysyl-[protein] + acetyl-CoA = N(6)-biotinyl-L-lysyl-[protein] + malonyl-CoA [RHEA:54728]
  Location: Cytoplasm
  Function: Component of the acetyl coenzyme A carboxylase (ACC) complex. First, biotin carboxylase catalyzes the carboxylation of biotin on its carrier protein (BCCP) and then the CO(2) group is transferred by the carboxyltransferase to acetyl-CoA to form malonyl-CoA.
  Evidence for the pathway: by sequence model
Step 1 of 1: Acetyl-coenzyme A carboxylase carboxyl transferase subunit beta, gene accD (HSM_1360), UniProt B0UU81, EC 2.1.3.15
  N(6)-carboxybiotinyl-L-lysyl-[protein] + acetyl-CoA = N(6)-biotinyl-L-lysyl-[protein] + malonyl-CoA [RHEA:54728]
  Cofactors: Zn(2+)
  Location: Cytoplasm
  Function: Component of the acetyl coenzyme A carboxylase (ACC) complex. Biotin carboxylase (BC) catalyzes the carboxylation of biotin on its carrier protein (BCCP) and then the CO(2) group is transferred by the transcarboxylase to acetyl-CoA to form malonyl-CoA.
  Evidence for the pathway: by sequence model
